Pathway figure: Versatile Cas12k-based genetic engineering toolkit (C12KGET) for metabolic engineering in genetic manipulation-deprived strains
Paper: A versatile Cas12k-based genetic engineering toolkit (C12KGET) for metabolic engineering in genetic manipulation-deprived strains. Yali Cui, et al. Nucleic Acids Res. 2022 Aug 26;50(15):8961-8973. PMC9410911, F4

Caption: The biosynthetic pathway of vitamin B12 in S.meliloti and different strategies to increase the production of vitamin B12. (A) Schematic of the vitamin B12synthesis pathway of S.meliloti. At the uroporphyrinogen III node, the metabolic pathway is divided into two parts, and different regulatory strategies are adopted. The red box shows the uroporphyrinogen III synthesis module. The first strategy is to increase the production of uroporphyrinogen III by overexpressing hemABCD to provide sufficient substrate for the synthesis of vitamin B12. The black box shows the siroheme by-product generation module. Strategy II aims to adjust the metabolic flow distribution of precirrin-2, reduce the generation of siroheme and avoid the consumption of precirrin-2 to promote the synthesis of vitamin B12. (B) The process of strain construction, fermentation and vitamin B12 detection in cultures of the engineered strains.
